ATG2 (SGD:S000005186)
GO-CAM causal activity model. Organism: Saccharomyces cerevisiae S288C.

Annotated activities:
- ATG2 acts in reticulophagy [mutant phenotype: PMID 26181331]
- ATG2 acts causally upstream of or within microautophagy [mutant phenotype: PMID 41806572]
- ATG2 acts in cytoplasm to vacuole targeting by the Cvt pathway [mutant phenotype: PMID 11382761]
- ATG2 acts in autophagy [mutant phenotype: PMID 23382696]
- ATG2 acts in nucleophagy [mutant phenotype: PMID 22768199]
- ATG2 acts in piecemeal microautophagy of the nucleus [mutant phenotype: PMID 18701704]
- ATG2 acts in autophagosome assembly [mutant phenotype: PMID 11382761]
- ATG2 acts in pexophagy [direct assay, mutant phenotype: PMID 11382760]
- ATG2 acts in autophagy of mitochondrion [mutant phenotype: PMID 19793921]
- ATG2 has phosphatidylinositol-3-phosphate binding [direct assay: PMID 27498190]
- ATG2 has phospholipid transfer activity; part of autophagy [direct assay, mutant phenotype: PMID 30911189]
- ATG2 has phospholipid transfer activity; occurs in organelle membrane contact site; part of autophagy [direct assay, mutant phenotype: PMID 41805856]
Other statements:
- ATG18 (part of ATG2-ATG18 complex) [physical interaction: PMID 17295840]
- ATG2 (active in endoplasmic reticulum exit site) [direct assay: PMID 23904270]
- ATG2 (located in cytoplasm) [direct assay: PMID 11382760]
- ATG2 (located in cytoplasm) [high throughput direct assay: PMID 22842922]
- ATG2 (located in cytosol) [high throughput direct assay: PMID 26928762]
- ATG2 (located in phagophore assembly site) [direct assay: PMID 11689437]
- ATG2 (located in phagophore assembly site) [direct assay: PMID 18497569]
- ATG2 (located in phagophore) [direct assay: PMID 23549786, PMID 23904270]
- ATG2 (part of ATG2-ATG18 complex) [physical interaction: PMID 17295840]